CelR regulon
Streptococcus pneumoniae TIGR4, RegPrecise 3

Biological process: Cellobiose utilization
Effector: CelB, cellobiose-specific PTS component EIIB; HPr, phosphocarrier protein
Regulator family: BglG
Regulator locus tag: SP_0306, SP_0307
Regulog: CelR - Streptococcaceae
Regulator type: Transcription factor
Regulation mode: repressor
Size: 7 genes in 2 operons
Method: comparative genomics reconstruction; positions are relative to the first gene's start codon

Regulated operons:
- bglA. Site: TTTCCTTAACAATAAGGAAA at -86 (score 6.2). Genes: bglA (SP_0303): 6-phospho-beta-glucosidase (EC 3.2.1.86).
- celB-celR-celR-celA-PF06570-celD. Site: TTTCCATATCATTTAGGAAA at -125 (score 5.7). Genes: celB (SP_0305): Cellobiose-specific PTS, component EIIB; celR (SP_0306): Cellobiose utilization transcriptional regulator CelR, BglG family; celR (SP_0307): Cellobiose utilization transcriptional regulator CelR, BglG family; celA (SP_0308): Cellobiose-specific PTS, component EIIA; PF06570 (SP_0309): Hypothetical membrane protein, PF06570 family; celD (SP_0310): Cellobiose-specific PTS, component EIIC.
